Reactions and enzymes of one metabolic pathway
1. UDP-N,N'-diacetylbacillosamine + tritrans,heptacis-undecaprenyl phosphate = UMP + N,N'-diacetyl-alpha-D-bacillosaminyl-diphospho-tritrans,heptacis-undecaprenol
   enzyme: undecaprenyl phosphate N,N'-diacetylbacillosamine 1-phosphate transferase (EC 2.7.8.36)
   note: natural substrates
   ids: MetaCyc RXN-13269; BRENDA BR50313
2. UDP-N-acetyl-alpha-D-galactosamine + N,N'-diacetyl-alpha-D-bacillosaminyl-diphospho-tritrans,heptacis-undecaprenol = UDP + N-acetyl-D-galactosaminyl-alpha-(1->3)-N,N'-diacetyl-alpha-D-bacillosaminyl-diphospho-tritrans,heptacis-undecaprenol
   enzyme: N,N'-diacetylbacillosaminyl-diphospho-undecaprenol alpha-1,3-N-acetylgalactosaminyltransferase (EC 2.4.1.290)
   note: natural substrates
   ids: MetaCyc RXN-13274; BRENDA BR50290
3. UDP-N-acetyl-alpha-D-galactosamine + N-acetyl-D-galactosaminyl-alpha-(1rarr3)-N,N'-diacetyl-alpha-D-bacillosaminyl-diphospho-tri-trans,hepta-cis-undecaprenol = N-acetyl-D-galactosaminyl-alpha-(1rarr4)-N-acetyl-D-galactosaminyl-alpha-(1rarr3)-N,N'-diacetyl-alpha-D-bacillosaminyl-diphospho-tritrans,heptacis-undecaprenol + UDP + H+
   enzyme: N-acetylgalactosamine-N,N'-diacetylbacillosaminyl-diphospho-undecaprenol 4-alpha-N-acetylgalactosaminyltransferase (EC 2.4.1.291)
   note: natural substrates
   ids: MetaCyc RXN-13275
4. UDP-N-acetyl-alpha-D-galactosamine + N-acetyl-D-galactosaminyl-alpha-(1rarr4)-N-acetyl-D-galactosaminyl-alpha-(1rarr3)-N,N'-diacetyl-alpha-D-bacillosaminyl-diphospho-tritrans,heptacis-undecaprenol = (N-acetylgalactosaminyl)5-N,N'-diacetylbacillosaminyl-diphospho-tri-trans,hepta-cis-undecaprenol + UDP + H+
   enzyme: GalNAc-alpha-(1->4)-GalNAc-alpha-(1->3)-diNAcBac-PP-undecaprenol alpha-1,4-N-acetyl-D-galactosaminyltransferase (EC 2.4.1.292)
   note: natural substrates
   ids: MetaCyc RXN-13276
5. UDP-alpha-D-glucose + (N-acetylgalactosaminyl)5-N,N'-diacetylbacillosaminyl-diphospho-tri-trans,hepta-cis-undecaprenol = (N-acetylgalactosaminyl)2-(glucosyl)-(N-acetylgalactosaminyl)3- N,N'-diacetylbacillosaminyl-diphospho-tri-trans,hepta-cis-undecaprenol + UDP + H+
   enzyme: GalNAc5-diNAcBac-PP-undecaprenol beta-1,3-glucosyltransferase (EC 2.4.1.293)
   note: natural substrates
   ids: MetaCyc RXN-13277
6. (N-acetylgalactosaminyl)2-(glucosyl)-(N-acetylgalactosaminyl)3- N,N'-diacetylbacillosaminyl-diphospho-tri-trans,hepta-cis-undecaprenol + [protein]-L-asparagine = [protein]-N4-heptasaccharide-L-asparagine + tri-trans,hepta-cis-undecaprenyl diphosphate + H+
   enzyme: undecaprenyl-diphosphooligosaccharide-protein glycotransferase (EC 2.4.99.19)
   note: natural substrates, protein
   ids: MetaCyc RXN-13280
7. ATP + (N-acetylgalactosaminyl)2-(glucosyl)-(N-acetylgalactosaminyl)3- N,N'-diacetylbacillosaminyl-diphospho-tri-trans,hepta-cis-undecaprenol + H2O = ADP + phosphate + (N-acetylgalactosaminyl)2-(glucosyl)-(N-acetylgalactosaminyl)3- N,N'-diacetylbacillosaminyl-diphospho-tri-trans,hepta-cis-undecaprenol + H+
   enzyme:  (EC 7.5.2)
   note: natural substrates
   ids: MetaCyc TRANS-RXN-447
Gene names in square brackets are Swiss-Prot proteins with that EC number.

Pathway: protein N-glycosylation (bacterial) (MetaCyc pathway; reactions matched in BKMS-react)